Regulon: yfiR regulon
Species: Bacillus subtilis subsp. subtilis str. 168
Database: Abasy Atlas
Regulator gene: BSU08370, transcriptional regulator (TetR/AcrR family)

Repressed targets (2):
- yfiR (BSU08370), TetR family transcriptional regulator: weak evidence
- yfiS (BSU08380), MFS transporter: weak evidence
